# SGX-523
Type: synthetic organic

Targets:
- MET proto-oncogene, receptor tyrosine kinase [MET] (inhibitor, inhibition; pKd 9.7; human; PMID 22037378)
- MET proto-oncogene, receptor tyrosine kinase [MET] (inhibitor, inhibition, selective; pIC50 8.4; human; PMID 19934279)